Pyruvate fermentation to lactate in Pongo abelii (Sumatran orangutan) (Pongo pygmaeus abelii)

Class: Fermentation

Sub-pathway: (S)-lactate from pyruvate
Step 1 of 1: L-lactate dehydrogenase A chain, gene LDHA, UniProt Q5R5F0, EC 1.1.1.27, 1.1.1.-
  (S)-lactate + NAD(+) <=> pyruvate + NADH + H(+) [RHEA:23444]
  2-oxoglutarate + NADH + H(+) => (S)-2-hydroxyglutarate + NAD(+) [RHEA:57172]
  Location: Cytoplasm
  Evidence for the pathway: by similarity
